Module: Fatty acid biosynthesis in mitochondria, fungi
KEGG module M00874
Class: Pathway modules > Lipid metabolism > Fatty acid metabolism

## Required orthologs, block by block
Step 1: acetyl-CoA carboxylase / biotin carboxylase 1 (ACACA, K11262) Genes: human ACACA, ACACB; budding yeast HFA1, ACC1; Arabidopsis ACC1, ACC2.
Step 2: complex of NADH dehydrogenase (ubiquinone) 1 alpha/beta subcomplex 1, acyl-carrier protein (NDUFAB1, K03955) + [acyl-carrier-protein] S-malonyltransferase (fabD, MCAT, K00645) Genes: human NDUFAB1, MCAT; budding yeast ACP1, MCT1; Arabidopsis mtACP2, MTACP-1, mtACP3, EMB3147; E. coli fabD.
Step 3: 3-oxoacyl-[acyl-carrier-protein] synthase II (fabF, OXSM, K09458) Genes: human OXSM; budding yeast CEM1; Arabidopsis FAB1, AT2G04540, KASI; E. coli fabF.
Step 4: 3-oxoacyl-[acyl-carrier protein] reductase (fabG, OAR1, K00059) Genes: budding yeast OAR1; Arabidopsis AT1G24360, AT3G03980, AT3G04000, AT4G13180, AT5G18210; E. coli fabG.
Step 5: 3-hydroxyacyl-thioester dehydratase, fungi type (HTD2, K22541) Genes: budding yeast HTD2.
Step 6: mitochondrial enoyl-[acyl-carrier protein] reductase / trans-2-enoyl-CoA reductase (MECR, NRBF1, K07512) Genes: human MECR; budding yeast ETR1; Arabidopsis AT3G45770.

## Logical definition
K11262 K03955+K00645 K09458 K00059 K22541 K07512

## Organisms with the complete set
- 37 genomes: Fungi 37
- Including Saccharomyces cerevisiae (budding yeast)

## Pathways
- Fatty acid biosynthesis (map00061)
- Metabolic pathways (map01100)
- Fatty acid metabolism (map01212)
